RGS17: pathway-derived functional interactions
Reactome functional interaction network. Organism: Homo sapiens.

- RGS17 acts on [activation, same complex, shared input] GNAZ.
- RGS17 acts on [catalysis, same complex, shared input] GNAI1, GNAI2, GNAI3.
- RGS17 acts on [catalysis] GNAO1.
- RGS17 is functionally linked, without direction, to [same complex, shared input] GNA11, GNA14, GNA15, GNAQ, GNAT3.